Relations of Homo sapiens GALNT15 in Recon X, through Pathway Commons
The pairs below are inferred automatically from reactions and complexes. Any citations are for those, not for the pair itself.

GALNT15 catalyses a step that follows the step catalysed by SLC35A2 [PMID 8889805, 9010752, 9399569, 9562625, 9765313, 10767557 and 5 more].
GALNT15 catalyses a step that precedes the step catalysed by C1GALT1 [PMID 9765313, 10767557, 11677243, 12417297, 12507512, 12634319 and 1 more]; ENTPD4 [PMID 9556635, 9765313, 10393803, 10767557, 10858452, 12417297 and 3 more]; GCNT1 [PMID 9765313, 9915862, 10767557, 12417297, 12507512, 12634319 and 1 more]; ST6GALNAC1 [PMID 9765313, 10767557, 12417297, 12507512, 12634319, 15147861].
GALNT15 controls consumption of UDP-N-acetyl-D-galactosamine(2-) [PMID 9295285, 9394011, 9765313, 10767557, 12417297, 12507512 and 3 more].
GALNT15 controls production of Tn antigen [PMID 9765313, 10767557, 12417297, 12507512, 12634319, 15147861]; UDP(3-) [PMID 9295285, 9394011, 9765313, 10767557, 12417297, 12507512 and 3 more].